A KEGG ortholog group

Reactions catalysed:
- 4-Deoxy-4-sulfo-D-erythrulose + D-Glyceraldehyde 3-phosphate <=> D-Xylulose 5-phosphate + Sulfoacetaldehyde (R13001)
- 6-Deoxy-6-sulfo-D-fructose + D-Glyceraldehyde 3-phosphate <=> D-Xylulose 5-phosphate + 4-Deoxy-4-sulfo-D-erythrose (R13000)

Pathways:
- Sulfoquinovose metabolism (map00566)
- Metabolic pathways (map01100)

Modules:
- Sulfoquinovose degradation, beta-sulfoquinovose => isethionate (M01052)

This ortholog is 6-deoxy-6-sulfo-D-fructose transketolase subunit SqwH.
KEGG ortholog K28645
Symbol: sqwH
EC: 2.2.1.15
